CLOCK: pathway-derived functional interactions
Reactome functional interaction network. Organism: Homo sapiens.

CLOCK acts on [activation, catalysis, inhibition, same complex, shared input] CRY1, CRY2, PER2.
CLOCK acts on [activation, inhibition] NR1D1.
CLOCK acts on [activation, same complex] CIPC.
CLOCK acts on [activation] BHLHE40, CREM, SIK1.
CLOCK acts on [catalysis] H4C1.
CLOCK acts on and is acted on by [activation, catalysis, same complex, same reaction, shared input] BMAL1.
CLOCK acts on and is acted on by [activation, catalysis, same complex, shared input] PER1.
CLOCK acts on and is inhibited (-) by [activation, inhibition] HDAC3, NCOR1.
CLOCK inhibits (-) [inhibition, same complex, same reaction, shared input] CREBBP, NPAS2.
CLOCK inhibits (-) [inhibition, same complex, shared input] KMT2A.
CLOCK inhibits (-) [inhibition] CREB1, CRTC1, RBM4.
CLOCK is acted on by [activation] DELEC1, TIMELESS.
CLOCK is acted on by [catalysis] CDK5.
CLOCK is functionally linked, without direction, to [catalysis, inhibition, same complex, shared input] PER3.
CLOCK is functionally linked, without direction, to [same complex, same reaction] BMAL2.
CLOCK is functionally linked, without direction, to [same complex, shared input] CSNK1D, CSNK1E.
CLOCK is functionally linked, without direction, to [same reaction] CARM1, CHD9, EP300, HELZ2, MED1, NCOA1, NCOA2, NCOA6, NRIP1, PPARA, PPARGC1A, RORA, RXRA, SMARCD3, TBL1X, TBL1XR1, TFEB, TGS1.